Reaction catalysed:
- Broad endopeptidase specificity

Swiss-Prot proteins (5 in 5 organisms):
- Dermatophagoides farinae (American house dust mite): DERF1 (P16311)
- Dermatophagoides microceras (House dust mite): DERM1 (P16312)
- Dermatophagoides pteronyssinus (European house dust mite): DERP1 (P08176)
- Euroglyphus maynei (Mayne's house dust mite): EURM1 (P25780)
- Psoroptes ovis (Sheep scab mite): Q1EIQ3

This is EC 3.4.22.65, peptidase 1 (mite).
Other names: allergen Der p 1; endopeptidase 1 (mite); major mite fecal allergen Der p 1
Class: Hydrolases (EC 3.-.-.-) > Acting on peptide bonds (peptidases) (EC 3.4.-.-) > Cysteine endopeptidases (EC 3.4.22.-)
Comments:
- This enzyme, derived from the house dust mite, is a major component of the allergic immune response.
- The substrate specificity of this enzyme is not altogether clear; it cleaves the low-affinity IgE receptor CD23 at 298-Glu-|-Ser-299 and 155-Ser-|-Ser-156.
- It also cleaves the pulmonary structural proteins occludin and claudin at Leu-|-Leu, Asp-|-Leu and at Gly-|-Thr bonds, and it can also cleave the alpha subunit of the interleukin-2 (IL-2) receptor (CD25).
- Using a positional scanning combinatorial library, it was found that the major substrate-specificity determinant is for Ala in the P2 position.
- The enzyme shows only a slight preference for basic amino acids in the P1 and P3 positions and a preference for aliphatic amino acids such as Ile, Pro, Val, Leu and norleucine in the P4 position.
- Belongs to peptidase family C1.
